# 3-dehydroquinate dehydratase (gene AROD, UniProt Q1J7B3, HMDBP12969); also called 3-dehydroquinase, Type I DHQase, Type I dehydroquinase, DHQ1

Organism: Streptococcus pyogenes MGAS10750
EC: 4.2.1.10
Specific function: Involved in the third step of the chorismate pathway, which leads to the biosynthesis of aromatic amino acids. Catalyzes the cis-dehydration of 3-dehydroquinate (DHQ) and introduces the first double bond of the aromatic ring to yield 3-dehydroshikimate.
Domains: DHquinase_I (PF01487)

## Pathways
Biosynthesis of amino acids (map01230); Biosynthesis of secondary metabolites (map01110); chorismate biosynthesis; Phenylalanine, tyrosine and tryptophan biosynthesis (map00400)

## Associated metabolites
D-Erythrose

## Gene Ontology
Biological process: cellular amino acid biosynthetic process; aromatic amino acid family biosynthetic process; chorismate biosynthetic process
Molecular function: 3-dehydroquinate dehydratase activity

## References
PMID 16636287